# N-acetylneuraminate lyase (gene NPL, UniProt Q9BXD5, HMDBP07357, locus 1q25); also called N-acetylneuraminate pyruvate-lyase, N-acetylneuraminic acid aldolase, NALase, Sialate lyase, Sialate-pyruvate lyase, Sialic acid aldolase, Sialic acid lyase

Organism: Homo sapiens
Type: enzyme
EC: 4.1.3.3
Location: Cytoplasm
General function: Involved in catalytic activity
Specific function: Catalyzes the cleavage of N-acetylneuraminic acid (sialic acid) to form pyruvate and N-acetylmannosamine via a Schiff base intermediate. It prevents sialic acids from being recycled and returning to the cell surface. Involved in the N-glycolylneuraminic acid (Neu5Gc) degradation pathway. Although human is not able to catalyze formation of Neu5Gc due to the inactive CMAHP enzyme, Neu5Gc is present in food and must be degraded (By similarity).
Domains: DHDPS (PF00701)

## Reactions
reaction R01811 (experimental data)

## Pathways
Amino sugar and nucleotide sugar metabolism (map00520); Amino Sugar Metabolism (SMP00045); G(M2)-Gangliosidosis: Variant B, Tay-sachs disease (SMP00534); N-acetylneuraminate degradation; Salla Disease/Infantile Sialic Acid Storage Disease (SMP00240); Sialuria or French Type Sialuria (SMP00216); Tay-Sachs Disease (SMP00390)

## Associated metabolites
N-Acetylneuraminic acid; Pyruvic acid; N-Acetylmannosamine; Schiff base

## Gene Ontology
Biological process: N-acetylneuraminate catabolic process; carbohydrate metabolic process
Cellular component: cytoplasm
Function: catalytic activity; lyase activity
Molecular function: N-acetylneuraminate lyase activity
Process: metabolic process

## References
PMID 14702039, PMID 15489334, PMID 16710414, PMID 11318611, PMID 16147865